Pathway figure: Targeting smooth muscle cell phenotypic switching in vascular disease
Paper: Targeting smooth muscle cell phenotypic switching in vascular disease. Raja Chakraborty, et al. JVS Vasc Sci. 2021;2:79-94. PMC8489222, F4
Candidate Homo sapiens genes, from OCR of the figure and alias matching: MST1, LATS1, LATS2, SAV1, RHO, CCND1, CCND2

Caption: The Hippo pathway. Activation of Hippo signaling by as yet unindentified receptors initiates a kinase cascade with sequential phosphorylation of MST1/2 and LATS1/2, culminating in phosphorylation of the Yes-associated protein (YAP) (or homologous TAZ) protein, which inducing its degradation. When the Hippo pathway is inactive, YAP or TAZ translocates into the nucleus, forms a complex with transcription enhancer activation domains (TEADs) and drives expression of proliferative genes. IP receptor activation by prostacyclin analogs and subsequent cyclic adenosine monophosphate (cAMP) signalling activates protein kinase A (PKA) phosphorylation and inhibition of YAP/TAZ. In contrast, TP receptor activation by U46619 activates Rho which inhibits MST1/2 and LATS1/2 kinases, preventing YAP/TAZ phosphorylation.
